EC 2.6.1.28: tryptophan--phenylpyruvate transaminase

Reaction catalysed:
- 3-phenylpyruvate + L-tryptophan = indole-3-pyruvate + L-phenylalanine
Other names: tryptophan--phenylpyruvate aminotransferase
Comments:
- Valine, leucine and isoleucine can replace tryptophan as amino donor.
Class: Transferases (EC 2.-.-.-) > Transferring nitrogenous groups (EC 2.6.-.-) > Transaminases (EC 2.6.1.-)
Rhea reactions: 3-phenylpyruvate + L-tryptophan = indole-3-pyruvate + L-phenylalanine (RHEA:13741)
Cofactors recorded on its proteins: pyridoxal 5'-phosphate (1)
Pathways recorded on its proteins:
- Secondary metabolite biosynthesis (1)

Swiss-Prot proteins (1 in 1 organisms):
- Aspergillus nidulans (strain FGSC A4 / ATCC 38163 / CBS 112.46 / NRRL 194 / M139) (Emericella nidulans): tdiD (A7XRY8)
